MNXR122724: RXN-9232.c

Reaction: H(+) (MNXM1) + O2 (MNXM735438) + NADPH (MNXM738702) + 2-all-trans-decaprenylphenol (MNXM9810) = NADP(+) (MNXM5) + 3-(all-trans-decaprenyl)benzene-1,2-diol (MNXM9975) + H2O (WATER)
Mass and charge balanced.
EC numbers: 1.14.13.-; 1.14.13.240 (2-polyprenylphenol 6-hydroxylase)

The same reaction in each source database:
- MetaCyc RXN-9232: 2-decaprenylphenol + dioxygen + NADPH + H+ => 3-(all-trans-decaprenyl)benzene-1,2-diol + H2O + NADP+
- Rhea 56116: 2-all-trans-decaprenylphenol + NADPH + O2 + H(+) = 3-(all-trans-decaprenyl)benzene-1,2-diol + NADP(+) + H2O
- ModelSEED rxn25462 (RXN-9232.c): NADPH + O2 + H+ + 2-decaprenylphenol = H2O + NADP + 2-decaprenyl-6-hydroxyphenol
